MNXR201590: reaction in the MetaNetX namespace

Reaction: neurotensin (MNXM1105071) + H2O (WATER) = neurotensin(1-11) (MNXM1377189) + L-isoleucyl-L-leucine (MNXM727670)
Mass and charge balanced.
Compounds:
- neurotensin (MNXM1105071; chebi:147362), C78H122N21O20, charge 1, SMILES CC[C@H](C)[C@H](NC(=O)[C@H](CC1=CC=C(O)C=C1)NC(=O)[C@@H]1CCCN1C(=O)[C@H](CCCNC(N)=[NH2+])NC(=O)[C@H](CCCNC(N)=[NH2+])NC(=O)[C@@H]1CCCN1C(=O)[C@H](CCCC[NH3+])NC(=O)[C@H](CC(N)=O)NC(=O)[C@H](CCC(=O)[O-])NC(=O)[C@H](CC1=CC=C(O)C=C1)NC(=O)[C@H](CC(C)C)NC(=O)[C@@H]1CCC(=O)N1)C(=O)N[C@@H](CC(C)C)C(=O)[O-]
- H2O (WATER; mnx:WATER), H2O, charge 0, SMILES [H]O[H]
- neurotensin(1-11) (MNXM1377189; chebi:190704), C66H100N19O18, charge 1, SMILES CC(C)C[C@H](NC(=O)[C@@H]1CCC(=O)N1)C(=O)N[C@@H](CC1=CC=C(O)C=C1)C(=O)N[C@@H](CCC(=O)[O-])C(=O)N[C@@H](CC(N)=O)C(=O)N[C@@H](CCCC[NH3+])C(=O)N1CCC[C@H]1C(=O)N[C@@H](CCCNC(N)=[NH2+])C(=O)N[C@@H](CCCNC(N)=[NH2+])C(=O)N1CCC[C@H]1C(=O)N[C@@H](CC1=CC=C(O)C=C1)C(=O)[O-]
- L-isoleucyl-L-leucine (MNXM727670; chebi:190706), C12H24N2O3, charge 0, SMILES CC[C@H](C)[C@H]([NH3+])C(=O)N[C@@H](CC(C)C)C(=O)[O-]

The same reaction in each source database:
- Rhea 71475: neurotensin + H2O = neurotensin(1-11) + L-isoleucyl-L-leucine
